CYP2E1: innate immunity interactions
Curated in InnateDB. Organism: Homo sapiens.

- NFAT5 transcriptionally upregulates CYP2E1 (transcriptional regulation; CYP2E1 DNA). electrophoretic mobility supershift assay, hepatocyte, hepatoma cell line, PMID 17440116